Pathway: Systemic lupus erythematosus - Homo sapiens (human)
KEGG pathway hsa05322
Organism: Homo sapiens (human) (Eukaryotes > Animals > Mammals > Primates)
Class: Human Diseases > Immune disease

Systemic lupus erythematosus (SLE) is a prototypic autoimmune disease characterised by the production of IgG autoantibodies that are specific for self-antigens, such as DNA, nuclear proteins and certain cytoplasmic components, in association with a diverse array of clinical manifestations. The primary pathological findings in patients with SLE are those of inflammation, vasculitis, immune complex deposition, and vasculopathy. Immune complexes comprising autoantibody and self-antigen is deposited particulary in the renal glomeruli and mediate a systemic inflammatory response by activating complement or via Fc{gamma}R-mediated neutrophil and macrophage activation. Activation of complement (C5) leads to injury both through formation of the membrane attack complex (C5b-9) or by generation of the anaphylatoxin and cell activator C5a. Neutrophils and macrophages cause tissue injury by the release of oxidants and proteases.

Interactions and regulation
* Key: -> activation, -| inhibition, => induced expression, =| repressed expression, --- binding, -+- dissociation, ..> indirect effect, -/- lost interaction, ... state change.
* IGH -> the complex of C1S + C1QA/C1QB/C1QC + C1R
* the complex of C1S + C1QA/C1QB/C1QC + C1R -> the complex of C4A/C4B + C2
* the complex of C4A/C4B + C2 -> C3
* CD80/CD86 -> CD28
* CD40LG -> CD40
* IGH -> FCGR1A group (FCGR1A, FCGR2A, FCGR3A, FCGR3B)

Genes
* C4B_2 (100293534): complement component 4B (Chido/Rodgers blood group), copy 2 [K03989]
* IGH (102723407): immunoglobulin heavy variable 4-38-2-like [K06856]
* 102724334: histone H2B type F-S-like [K11252]
* C4A_2 (110384692): 6p21.33 complement C4A (Rodgers blood group)-like [K03989]
* H2BK1 (114483833): H2B.K variant histone 1 [K11252]
* H2AL3 (115482686): H2A.L variant histone 3 [K11251]
* H4C16 (121504): H4 histone 16 [K11254]
* H3C14 (126961): H3 clustered histone 14 [K11253]
* H2BC26 (128312): H2B clustered histone 26 [K11252]
* CTSG (1511): cathepsin G [K01319; EC 3.4.21.20]
* H2BW1 (158983): H2B.W histone 1 [K11252]
* ELANE (1991): elastase, neutrophil expressed [K01327; EC 3.4.21.37]
* FCGR1A (2209): Fc gamma receptor Ia [K06498]
* FCGR2A (2212): Fc gamma receptor IIa [K06472]
* FCGR3A (2214): Fc gamma receptor IIIa [K06463]
* FCGR3B (2215): Fc gamma receptor IIIb [K06463]
* H2AC1 (221613): H2A clustered histone 1 [K11251]
* H2BC1 (255626): H2B clustered histone 1 [K11252]
* H2BW2 (286436): H2B.W histone 2 [K11252]
* GRIN2A (2903): glutamate ionotropic receptor NMDA type subunit 2A [K05209]
* GRIN2B (2904): glutamate ionotropic receptor NMDA type subunit 2B [K05210]
* H2AC8 (3012): H2A clustered histone 8 [K11251]
* H2AC7 (3013): H2A clustered histone 7 [K11251]
* H2AX (3014): H2A.X variant histone [K11251]
* H2AZ1 (3015): H2A.Z variant histone 1 [K11251]
* H2BC5 (3017): H2B clustered histone 5 [K11252]
* H2BC3 (3018): H2B clustered histone 3 [K11252]
* H3-3A (3020): H3.3 histone A [K11253]
* H3-3B (3021): H3.3 histone B [K11253]
* HLA-DMA (3108): major histocompatibility complex, class II, DM alpha [K06752]
* HLA-DMB (3109): major histocompatibility complex, class II, DM beta [K06752]
* HLA-DOA (3111): major histocompatibility complex, class II, DO alpha [K06752]
* HLA-DOB (3112): major histocompatibility complex, class II, DO beta [K06752]
* HLA-DPA1 (3113): major histocompatibility complex, class II, DP alpha 1 [K06752]
* HLA-DPB1 (3115): major histocompatibility complex, class II, DP beta 1 [K06752]
* HLA-DQA1 (3117): major histocompatibility complex, class II, DQ alpha 1 [K06752]
* HLA-DQA2 (3118): major histocompatibility complex, class II, DQ alpha 2 [K06752]
* HLA-DQB1 (3119): major histocompatibility complex, class II, DQ beta 1 [K06752]
* HLA-DQB2 (3120): major histocompatibility complex, class II, DQ beta 2 [K06752]
* HLA-DRA (3122): major histocompatibility complex, class II, DR alpha [K06752]
* HLA-DRB1 (3123): major histocompatibility complex, class II, DR beta 1 [K06752]
* HLA-DRB3 (3125): major histocompatibility complex, class II, DR beta 3 [K06752]
* HLA-DRB4 (3126): major histocompatibility complex, class II, DR beta 4 [K06752]
* HLA-DRB5 (3127): major histocompatibility complex, class II, DR beta 5 [K06752]
* H2AC21 (317772): H2A clustered histone 21 [K11251]
* H3C15 (333932): H3 clustered histone 15 [K11253]
* H3Y2 (340096): H3.Y histone 2 [K11253]
* IFNG (3458): interferon gamma [K04687]
* IL10 (3586): interleukin 10 [K05443]
* H3Y1 (391769): H3.Y histone 1 [K11253]
* H3-5 (440093): H3.5 histone [K11253]
* H3-7 (440686): H3.7 histone (putative) [K11253]
* H2BC18 (440689): H2B clustered histone 18 [K11252]
* H2AB2 (474381): H2A.B variant histone 2 [K11251]
* H2AB1 (474382): H2A.B variant histone 1 [K11251]
* H2BC12L (54145): H2B clustered histone 12 like [K11252]
* H4C15 (554313): H4 clustered histone 15 [K11254]
* MACROH2A2 (55506): macroH2A.2 histone [K11251]
* H2AJ (55766): H2A.J histone [K11251]
* H3C13 (653604): H3 clustered histone 13 [K11253]
* SNRPB (6628): small nuclear ribonucleoprotein polypeptides B and B1 [K11086]
* SNRPD1 (6632): small nuclear ribonucleoprotein D1 polypeptide [K11087]
* SNRPD3 (6634): small nuclear ribonucleoprotein D3 polypeptide [K11088]
* TRIM21 (6737): tripartite motif containing 21 [K10651; EC 2.3.2.27]
* RO60 (6738): Ro60, Y RNA binding protein [K11089]
* SSB (6741): small RNA binding exonuclease protection factor La [K11090]
* C1QA (712): complement C1q A chain [K03986]
* TNF (7124): tumor necrosis factor [K03156]
* C1QB (713): complement C1q B chain [K03987]
* C1QC (714): complement C1q C chain [K03988]
* C1R (715): complement C1r [K01330; EC 3.4.21.41]
* C1S (716): complement C1s [K01331; EC 3.4.21.42]
* C2 (717): complement C2 [K01332; EC 3.4.21.43]
* C3 (718): complement C3 [K03990]
* C4A (720): complement C4A (Chido/Rodgers blood group) [K03989]
* C4B (721): complement C4B (Chido/Rodgers blood group) [K03989]
* H2AC19 (723790): H2A clustered histone 19 [K11251]
* C5 (727): complement C5 [K03994]
* C6 (729): complement C6 [K03995]
* C7 (730): complement C7 [K03996]
* C8A (731): complement C8 alpha chain [K03997]
* C8B (732): complement C8 beta chain [K03998]
* C8G (733): complement C8 gamma chain [K03999]
* C9 (735): complement C9 [K04000]
* ACTN4 (81): actinin alpha 4 [K05699]
* H3-4 (8290): H3.4 histone, cluster member [K11253]
* H4C9 (8294): H4 clustered histone 9 [K11254]
* H2AC13 (8329): H2A clustered histone 13 [K11251]
* H2AC15 (8330): H2A clustered histone 15 [K11251]
* H2AC14 (8331): H2A clustered histone 14 [K11251]
* H2AC16 (8332): H2A clustered histone 16 [K11251]
* H2AC6 (8334): H2A clustered histone 6 [K11251]
* H2AC4 (8335): H2A clustered histone 4 [K11251]
* H2AC17 (8336): H2A clustered histone 17 [K11251]
* H2AC18 (8337): H2A clustered histone 18 [K11251]
* H2AC20 (8338): H2A clustered histone 20 [K11251]
* H2BC8 (8339): H2B clustered histone 8 [K11252]
* H2BC13 (8340): H2B clustered histone 13 [K11252]
* H2BC15 (8341): H2B clustered histone 15 [K11252]
* H2BC14 (8342): H2B clustered histone 14 [K11252]
* H2BC7 (8343): H2B clustered histone 7 [K11252]
* H2BC6 (8344): H2B clustered histone 6 [K11252]
* H2BC9 (8345): H2B clustered histone 9 [K11252]
* H2BC10 (8346): H2B clustered histone 10 [K11252]
* H2BC4 (8347): H2B clustered histone 4 [K11252]
* H2BC17 (8348): H2B clustered histone 17 [K11252]
* H2BC21 (8349): H2B clustered histone 21 [K11252]
* H3C1 (8350): H3 clustered histone 1 [K11253]
* H3C4 (8351): H3 clustered histone 4 [K11253]
* H3C3 (8352): H3 clustered histone 3 [K11253]
* H3C6 (8353): H3 clustered histone 6 [K11253]
* H3C11 (8354): H3 clustered histone 11 [K11253]
* H3C8 (8355): H3 clustered histone 8 [K11253]
* H3C12 (8356): H3 clustered histone 12 [K11253]
* H3C10 (8357): H3 clustered histone 10 [K11253]
* H3C2 (8358): H3 clustered histone 2 [K11253]
* H4C1 (8359): H4 clustered histone 1 [K11254]
* H4C4 (8360): H4 clustered histone 4 [K11254]
* H4C6 (8361): H4 clustered histone 6 [K11254]
* H4C12 (8362): H4 clustered histone 12 [K11254]
* H4C11 (8363): H4 clustered histone 11 [K11254]
* H4C3 (8364): H4 clustered histone 3 [K11254]
* H4C8 (8365): H4 clustered histone 8 [K11254]
* H4C2 (8366): H4 clustered histone 2 [K11254]
* H4C5 (8367): H4 clustered histone 5 [K11254]
* H4C13 (8368): H4 clustered histone 13 [K11254]
* H4C7 (8369): H4 clustered histone 7 [K11254]
* H4C14 (8370): H4 clustered histone 14 [K11254]
* H2AB3 (83740): H2A.B variant histone 3 [K11251]
* H2AC12 (85235): H2A clustered histone 12 [K11251]
* H2BC12 (85236): H2B clustered histone 12 [K11252]
* ACTN1 (87): actinin alpha 1 [K05699]
* H3C7 (8968): H3 clustered histone 7 [K11253]
* H2AC11 (8969): H2A clustered histone 11 [K11251]
* H2BC11 (8970): H2B clustered histone 11 [K11252]
* H2AC25 (92815): H2A clustered histone 25 [K11251]
* CD28 (940): CD28 molecule [K06470]
* CD80 (941): CD80 molecule [K05412]
* CD86 (942): CD86 molecule [K05413]
* H2AZ2 (94239): H2A.Z variant histone 2 [K11251]
* MACROH2A1 (9555): macroH2A.1 histone [K11251]
* CD40 (958): CD40 molecule [K03160]
* CD40LG (959): CD40 ligand [K03161]

Compounds on the reference map, across all species
Hydrogen peroxide; Double-stranded DNA; Phosphatidylserine

Diseases
* Systemic lupus erythematosus (H00080)

Related pathways
* Cytokine-cytokine receptor interaction; Cell adhesion molecule (CAM) interaction; Complement and coagulation cascades; Antigen processing and presentation; JAK-STAT signaling pathway; T cell receptor signaling pathway; B cell receptor signaling pathway; Leukocyte transendothelial migration

References
* Rahman A and Isenberg DA. Systemic lupus erythematosus. N Engl J Med 358:929-39 (2008) doi:10.1056/NEJMra071297
* Mok CC and Lau CS. Pathogenesis of systemic lupus erythematosus. J Clin Pathol 56:481-90 (2003) doi:10.1136/jcp.56.7.481
* Clatworthy MR and Smith KG. B cells in glomerulonephritis: focus on lupus nephritis. Semin Immunopathol 29:337-53 (2007) doi:10.1007/s00281-007-0092-1
* Couser WG. New insights into mechanisms of immune glomerular injury. West J Med 160:440-6 (1994) PMID:8048228
* Cook HT and Botto M. Mechanisms of Disease: the complement system and the pathogenesis of systemic lupus erythematosus. Nat Clin Pract Rheumatol 2:330-7 (2006) doi:10.1038/ncprheum0191
* Carroll MC. A protective role for innate immunity in systemic lupus erythematosus. Nat Rev Immunol 4:825-31 (2004) doi:10.1038/nri1456
* Sturfelt G and Truedsson L. Complement and its breakdown products in SLE. Rheumatology (Oxford) 44:1227-32 (2005) doi:10.1093/rheumatology/keh719
* Lu L et al. Major peptide autoepitopes for nucleosome-specific T cells of human lupus. J Clin Invest 104:345-55 (1999) doi:10.1172/JCI6801
* Zieve GW and Khusial PR. The anti-Sm immune response in autoimmunity and cell biology. Autoimmun Rev 2:235-40 (2003) doi:10.1016/S1568-9972(03)00018-1
* Scofield RH et al. Fine specificity of the autoimmune response to the Ro/SSA and La/SSB ribonucleoproteins. Arthritis Rheum 42:199-209 (1999) doi:10.1002/1529-0131(199902)42:2<199::AID-ANR1>3.0.CO;2-1
* Hoffman RW. T cells in the pathogenesis of systemic lupus erythematosus. Clin Immunol 113:4-13 (2004) doi:10.1016/j.clim.2004.05.001
